Relations of Homo sapiens PLPP1 in Comparative Toxicogenomics Database, through Pathway Commons
Gene-to-gene relations here were derived automatically, often by joining two papers through a shared chemical. They need not mean that one gene acts on the other.

PLPP1 has its expression controlled by INS [PMID 28628672]; NOG [PMID 27188386].
PLPP1 is affected by (-)-epigallocatechin 3-gallate [PMID 22079256]; 2,3,7,8-tetrachlorodibenzodioxine [PMID 21570461, 22298810]; 3-isobutyl-1-methyl-7H-xanthine [PMID 28628672]; 5-azacytidine [PMID 19194470]; Arsenic Trioxide [PMID 22521957]; Bisphenol B [PMID 34186270]; FREE Fe [PMID 20368581]; Iron [PMID 20368581]; Rosiglitazone [PMID 25572481]; acrylamide [PMID 32763439]; all-trans-retinoic acid [PMID 23724009]; aristolochic acid A [PMID 33212167]; benzo[a]pyrene [PMID 26314263]; benzo[a]pyrene diol epoxide I [PMID 20018196]; bisphenol A [PMID 25047013, 28628672, 31601247, 34186270]; bisphenol F [PMID 34186270]; cobalt dichloride [PMID 26314263]; dexamethasone [PMID 28628672]; dicrotophos [PMID 28302478]; dorsomorphin [PMID 27188386]; entinostat [PMID 26272509, 27188386]; fulvestrant [PMID 31601247]; hydrogen peroxide [PMID 20044591]; indometacin [PMID 28628672]; isoflavones [PMID 17374662].
PLPP1 is affected by lead(0) [PMID 28903495]; leflunomide [PMID 28988120]; menadione [PMID 20044591]; methyl methanesulfonate [PMID 23649840]; methylmercury(1+) [PMID 26314263]; ochratoxin A [PMID 26314263]; potassium chromate [PMID 22079256]; silicon dioxide [PMID 25895662]; sulforaphane [PMID 31838189]; sunitinib [PMID 31533062]; tributylstannane [PMID 26314263]; tris(2-butoxyethyl) phosphate [PMID 29024780]; valproic acid [PMID 25979313].